Kinetic measurements of one enzymatic reaction
Homo sapiens: thrombin (EC 3.4.21.5), F2 (P00734). Source: Roles of low specificity and cofactor interaction sites on thrombin during factor XIII activation. Competition for cofactor sites on thrombin determines its fate (PMID 12794066).
  - forward direction
  values for mutant Y71A, pH 8.3, 22.0 °C: kcat/Km(Fibrinogen) 2.3e+04 M^-1 s^-1, kcat/Km(Fibrinogen) 1.1e+04 M^-1 s^-1
  values for mutant H66A, pH 8.3, 22.0 °C: kcat/Km(Fibrinogen) 1.5e+05 M^-1 s^-1, kcat/Km(Fibrinogen) 5.3e+05 M^-1 s^-1
  values for mutant N74A, pH 8.3, 22.0 °C: kcat/Km(Fibrinogen) 1.78e+06 M^-1 s^-1, kcat/Km(Fibrinogen) 6.2e+05 M^-1 s^-1
  values for wildtype, pH 8.3, 22.0 °C: kcat/Km(Fibrinogen) 4.54e+06 M^-1 s^-1, kcat/Km(Fibrinogen) 1.38e+06 M^-1 s^-1

Reaction: H2O + Fibrinogen <-> Fibrin + Fibrinopeptide B (SABIO-RK)